Organism: Homo sapiens
Source: CellChatDB complex, pathway

Members (3):
1. CMKLR1, CMKLR2, RARRES2

Category: CHEMERIN